DTX3L promotes ovarian cancer progression and cisplatin resistance by activating JAK1/STAT1/OAS3 pathway
DTX3L promotes ovarian cancer progression and cisplatin resistance by activating JAK1/STAT1/OAS3 pathway. Fangfang Lu, et al. Sci Rep. 2026;16(NA). PMC13212769, F9

Schematic diagram of the pathway by which DTX3L promotes ovarian cancer progression and cisplatin resistance via activating the JAK1/STAT1/OAS3 axis

Text mining of the figure suggests these Homo sapiens genes: JAK1, DTX3L, STAT1, OAS3
